SynGO synapse annotation of Arhgef9
Organism: Mus musculus
Type: Gene Ontology causal activity model
Rationale: This paper describes the targeted disruption of the mouse Collybistin (CB) gene. CB-deficient mice display a region-specific loss of postsynaptic gephyrin and GABA A receptor clusters in the hippocampus and the basolateral amygdala. Significant impairment of inhibitory synapse function is shown by electrophysiology.. Experimental description: Impaired GABAergic transmission and altered hippocampal synaptic plasticity in collybistin-deficient mice.

Annotated activities:
1. activity of Arhgef9 [electrophysiology assay, knockout, microscopy: PMID 17690689]
   part of: regulation of postsynaptic specialization assembly (occurs in GABA-ergic synapse (part of brain)) [PMID 17690689]

Gene products: Arhgef9